MIBiG BGC0001068: pyripyropene A

Organism: unidentified unclassified sequences. (NCBI taxon 12908)
Biosynthetic class: terpene; PKS
Locus: FW556769.1
Annotation: completeness unknown, quality questionable, entry retired (validation failed).

Compounds
- pyripyropene A: C31H37NO10, 583.2417 Da; SMILES [H][C@@]12C[C@H](OC(C)=O)[C@@]3(C)OC4=C([C@H](O)[C@]3([H])[C@@]1(C)CC[C@H](OC(C)=O)[C@@]2(C)COC(C)=O)C(=O)OC(=C4)C1=CN=CC=C1; database ids pubchem:54734280, npatlas:NPA07480

Genes, in cluster order
- ctg1_orforf000000. curators exclude it: Bad (automatic?) gene prediction
- ctg1_orf00001. curators exclude it: Bad (automatic?) gene prediction
- ctg1_orf0002. predicted role: biosynthetic; domain order PKS_KS(Iterative-KS) - PKS_AT - PKS_DH - PKS_KR - PKS_PP - AMP-binding; curators exclude it: Bad (automatic?) gene prediction
- ctg1_orf003. predicted role: biosynthetic, additional; domains p450; curators exclude it: Bad (automatic?) gene prediction
- ctg1_orf04. predicted role: other; curators exclude it: Bad (automatic?) gene prediction
- ctg1_orf5. predicted role: other; curators exclude it: Bad (automatic?) gene prediction
- ctg1_orf6. curators exclude it: Bad (automatic?) gene prediction
- ctg1_orf7. curators exclude it: Bad (automatic?) gene prediction
- ppb1: CoA ligase
- ppb2: Reducing polyketide synthase
- ppb3: Cytochrome P450 monooxygenase
- ppb4: Cytochrome P450 monooxygenase
- ppb5: Integral membrane protein
- ppb6: FAD-dependent monooxygenase
- ppb7: UbiA-like prenyltransferase
- ppb8: acetyltransferase
- ppb9: acetyltransferase

References: PMID 21224862